TGFB in Cancer
TGFβ in Cancer. Joan Massagué. Cell. ;134(2):215-230. PMC3512574, F3

(A) Ligand traps and coreceptor molecules control the access of TGFβ family ligands to signaling receptors. The ligand assembles a tetrameric complex of receptor serine/threonine kinases types I and II. Receptor-II phosphorylates and activates receptor-I, which then phosphorylates and activates Smad transcription factors (RSmads). Activated RSmads bind Smad4 and further build transcriptional activation and repression complexes to control the expression of hundreds of target genes in a given cell. Mitogen-activated protein kinases (MAPK) and other protein kinases phosphorylate Smads for recognition by ubiquitin ligases and other mechanisms of inactivation. Phosphatases have been identified that reverse these phosphorylation events.(B) An abridged chart of ligand-receptor-coreceptor-Smad relationships in the TGFβ (green) and BMP (blue) branches of the TGFβ family.(C) Distinct combinations of transcription partner cofactors in different contexts (e.g., different cell types or conditions) determine the set of genes targeted by specific activated Smads. Each Smad-cofactor combination coordinately regulates a synexpression group of target genes. Smad signaling serves as a node for integrating regulatory signals that impinge on partner cofactors (e.g., Activator signal in Context 2).(D) Alternative modes of TGFβ signaling include Smad4-independent RSmad signaling (via interactions with TIF1γ, IKKα, p68DROSHA), Smad-independent receptor-I signaling (via small G proteins and MAPK pathways), and direct receptor-II signaling (via Par6, and via LIMK1 in the case of BMPR-II).(E) Core TGFβ pathway components that are affected by mutation (red), overexpression (black), or downregulation (green) in human cancers.

Text mining of the figure suggests these Homo sapiens genes: 100187907, CDC42, PAK2, NODAL, LEFTY1, LEFTY2, TRAF6, CRIPTO, RHO, LIMK1, BMP4, BMP2, ACTR2, GDF6, GDF7, GDF5, AMHR2, TGFBI
